# DOPA-Responsive Dystonia (SMP0000486, PW000462)

Organism: Homo sapiens
Category: Metabolite Pathway / Disease

## Steps
1. Guanosine triphosphate + Water => Formic acid + Formamidopyrimidine nucleoside triphosphate; enzyme: GTP cyclohydrolase (GCH1, GCHFR); EC 3.5.4.16; in Cytosol
2. Formamidopyrimidine nucleoside triphosphate + Water => Formic acid + 2,5-Diaminopyrimidine nucleoside triphosphate; enzyme: GTP cyclohydrolase (GCH1, GCHFR); EC 3.5.4.16; in Cytosol
3. 2,5-Diaminopyrimidine nucleoside triphosphate => 2,5-Diamino-6-(5'-triphosphoryl-3',4'-trihydroxy-2'-oxopentyl)-amino-4-oxopyrimidine; enzyme: GTP cyclohydrolase (GCH1, GCHFR); EC 3.5.4.16; in Cytosol
4. 2,5-Diamino-6-(5'-triphosphoryl-3',4'-trihydroxy-2'-oxopentyl)-amino-4-oxopyrimidine => Dihydroneopterin triphosphate + Water; enzyme: GTP cyclohydrolase (GCH1, GCHFR); EC 3.5.4.16; in Cytosol
5. Transport: Dihydroneopterin triphosphate [Mitochondrial Matrix] => Dihydroneopterin triphosphate [Cytoplasm]
6. Dihydroneopterin triphosphate => Dyspropterin + PPPi; enzyme: 6-pyruvoyl tetrahydrobiopterin synthase (PTS); EC 4.2.3.12; in Cytosol
7. Transport: Dyspropterin [Cytoplasm] => Dyspropterin [Mitochondrial Matrix]
8. Dyspropterin + NADP => 6-Lactoyltetrahydropterin + NADPH; enzyme: Aldose reductase (AKR1B1); EC 1.1.1.21; in Cytosol
9. NAD + 6-Lactoyltetrahydropterin <=> 1-hydroxy-2-Oxopropyl tetrahydropterin + NADH; enzyme: Sepiapterin reductase (SPR); EC 1.1.1.153; in Cytosol
10. 6-Lactoyltetrahydropterin + NADP => Tetrahydrobiopterin + NADPH; enzyme: Sepiapterin reductase (SPR); EC 1.1.1.153; in Cytosol
11. NADP + Tetrahydrobiopterin + Water => 7,8-Dihydroneopterin + NADPH; enzyme: Dihydrofolate reductase (DHFR); EC 1.5.1.3; in Cytosol
12. 7,8-Dihydroneopterin => Neopterin; in Cytosol
13. 7,8-Dihydroneopterin + NADPH => NADP + Sepiapterin; enzyme: Carbonyl reductase [NADPH] 1 (CBR1); in Cytosol
14. 7,8-Dihydroneopterin + NADP => NADPH + Sepiapterin; enzyme: Sepiapterin reductase (SPR); EC 1.1.1.153; in Cytosol
15. NADP + Tetrahydrobiopterin => Dihydrobiopterin + NADPH; enzyme: Dihydropteridine reductase (QDPR); EC 1.5.1.34; in Cytosol
16. 6-Lactoyltetrahydropterin => Sepiapterin; in Cytosol
17. Dyspropterin + NADP => 6-Lactoyltetrahydropterin + NADPH; enzyme: Carbonyl reductase [NADPH] 1 (CBR1); in Cytosol
18. Dyspropterin + NADP => 1-hydroxy-2-Oxopropyl tetrahydropterin + NADPH; enzyme: Sepiapterin reductase (SPR); EC 1.1.1.153; in Cytosol
19. Dyspropterin + NADP => 6-Lactoyltetrahydropterin + NADPH; enzyme: Sepiapterin reductase (SPR); EC 1.1.1.153; in Cytosol

## Linked pathways
Purine Metabolism (SMP0000050) via Guanosine triphosphate

## Proteins
Dihydrofolate reductase (DHFR, P00374); GTP cyclohydrolase 1 feedback regulatory protein (GCHFR, P30047); Sepiapterin reductase (SPR, P35270); 6-pyruvoyl tetrahydrobiopterin synthase (PTS, Q03393); Carbonyl reductase [NADPH] 1 (CBR1, P16152); Dihydropteridine reductase (QDPR, P09417); Aldose reductase (AKR1B1, P15121); GTP cyclohydrolase 1 (GCH1, P30793)

## Metabolites
1-hydroxy-2-Oxopropyl tetrahydropterin; 2,5-Diamino-6-(5'-triphosphoryl-3',4'-trihydroxy-2'-oxopentyl)-amino-4-oxopyrimidine; 2,5-Diaminopyrimidine nucleoside triphosphate; 6-Lactoyltetrahydropterin; 7,8-Dihydroneopterin; Dihydrobiopterin; Dihydroneopterin triphosphate; Dyspropterin; Formamidopyrimidine nucleoside triphosphate; Formic acid; Guanosine triphosphate; NAD; NADH; NADP; NADPH; Neopterin; PPPi; Sepiapterin; Tetrahydrobiopterin; Water

## Description
DOPA-Responsive Dystonia is a condition in which the muscles contract, experience tremors and uncontrolled movements (dystonia). Some cases are mild, while others can be severe. The beginning signs of this condition are dystonia in the legs, and clubfeet. The cause of this condition is usually a mutation in the GCH1 gene, but can sometimes be attributed to mutations in the TH or SPR genes. Tetrahydrobiopterin is an important compound in the production of neurotransmitters, specifically dopamine and serotonin, and the processing of quite a few amino acids, The mutation on GCH1 causes GTP cyclohydrase production to be reduced or absent which causes the first three steps of tetrahydrobiopterin biosynthesis to be compromised. The mutation on the SPR gene affects tetrahydrobiopterin biosynthesis by interfering with the production of sepiapterin reductase, which is needed to complete the final step of tetrahydrobiopterin biosynthesis. The TH gene mutation also affects dopamine production through the decreased function of an enzyme called tyrosine hydroxylase, which is responsible for converting tyrosine to dopamine. Dopamine is imperative in maintaining smooth muscle movements, which is why patients with DOPA-responive dystonia experience tremors and movement problems.

## References
PMID 26100751, PMID 26220941, PMID 10727395, PMID 19234759, PMID 21550412, PMID 16338639, PMID 1520321, PMID 8068008, PMID 14702039, PMID 16572171